Subunit: GNAI1
Organism: Homo sapiens

Complexes listed under this subunit:
- GNAI1 x2, RGS1 x2 [PDB; PDB:2gtp]
- RGS16 x2, GNAI1 x2 [PDB; PDB:2ik8]
- GNAI1 x4 [PDB; PDB:3qe0, PDB:1y3a, PDB:2g83]
- GNAI1-GNB3-GNG4 complex: GNB3, GNG4, GNAI1 [CORUM; PMID 0]
- GNAI1-GNB2-GNG3 complex: GNB2, GNAI1, GNG3 [CORUM; PMID 25733868]
- GNAI1-GNB3-GNG3 complex: GNB3, GNAI1, GNG3 [CORUM; PMID 25733868]
- GNAI1-GNB4-GNG3 complex: GNAI1, GNG3, GNB4 [CORUM; PMID 25733868]
- GNAI1-GNB5-GNG3 complex: GNB5, GNAI1, GNG3 [CORUM; PMID 25733868]
- GNAI1-GNB2-GNG4 complex: GNG4, GNB2, GNAI1 [CORUM; PMID 25733868]
- GNAI1-GNB4-GNG4 complex: GNG4, GNAI1, GNB4 [CORUM; PMID 25733868]
- GNAI1-GNB2-GNG5 complex: GNB2, GNAI1, GNG5 [CORUM; PMID 25733868]
- GNAI1-GNB3-GNG5 complex: GNB3, GNAI1, GNG5 [CORUM; PMID 25733868]
- GNAI1-GNB4-GNG5 complex: GNAI1, GNG5, GNB4 [CORUM; PMID 25733868]
- GNAI1-GNB5-GNG5 complex: GNB5, GNAI1, GNG5 [CORUM; PMID 25733868]
- GNAI1-GNB2-GNG7 complex: GNG7, GNB2, GNAI1 [CORUM; PMID 25733868]
- GNAI1-GNB3-GNG7 complex: GNG7, GNB3, GNAI1 [CORUM; PMID 25733868]
- GNAI1-GNB4-GNG7 complex: GNG7, GNAI1, GNB4 [CORUM; PMID 25733868]
- GNAI1-GNB5-GNG7 complex: GNB5, GNG7, GNAI1 [CORUM; PMID 25733868]
- GNAI1-GNB2-GNG8 complex: GNB2, GNAI1, GNG8 [CORUM; PMID 25733868]
- GNAI1-GNB3-GNG8 complex: GNB3, GNAI1, GNG8 [CORUM; PMID 25733868]
- GNAI1-GNB4-GNG8 complex: GNAI1, GNB4, GNG8 [CORUM; PMID 25733868]
- GNAI1-GNB5-GNG8 complex: GNB5, GNAI1, GNG8 [CORUM; PMID 25733868]
- GNAI1- GNB5-GNG4 complex: GNB5, GNG4, GNAI1 [CORUM; PMID 25733868]
- MT1-G(i)-RGS20 complex: RGS20, MTNR1A, GNAI1 [CORUM; PMID 20859254]
- GNAI1-GNB2-GNGT1 complex: GNB2, GNAI1, GNGT1 [CORUM; PMID 25733868]
- GNAI1-GNB3-GNGT1 complex: GNB3, GNAI1, GNGT1 [CORUM; PMID 25733868]
- GNAI1-GNB4-GNGT1 complex: GNAI1, GNGT1, GNB4 [CORUM; PMID 25733868]
- GNAI1-GNB5-GNGT1 complex: GNB5, GNAI1, GNGT1 [CORUM; PMID 25733868]
- GNAI1-GNB2-GNG10 complex: GNG10, GNB2, GNAI1 [CORUM; PMID 25733868]
- GNAI1-GNB3-GNG10 complex: GNB3, GNG10, GNAI1 [CORUM; PMID 25733868]
- GNAI1-GNB4-GNG10 complex: GNG10, GNAI1, GNB4 [CORUM; PMID 25733868]
- GNAI1-GNB5-GNG10 complex: GNB5, GNG10, GNAI1 [CORUM; PMID 25733868]
- GNAI1-GNB2-GNG11 complex: GNG11, GNB2, GNAI1 [CORUM; PMID 25733868]
- GNAI1-GNB3-GNG11 complex: GNB3, GNG11, GNAI1 [CORUM; PMID 25733868]
- GNAI1-GNB4-GNG11 complex: GNG11, GNAI1, GNB4 [CORUM; PMID 25733868]
- GNAI1-GNB5-GNG11 complex: GNB5, GNG11, GNAI1 [CORUM; PMID 25733868]
- GNAI1-GNB2-GNG12 complex: GNB2, GNAI1, GNG12 [CORUM; PMID 25733868]
- GNAI1-GNB3-GNG12 complex: GNB3, GNAI1, GNG12 [CORUM; PMID 25733868]
- GNAI1-GNB4-GNG12 complex: GNAI1, GNB4, GNG12 [CORUM; PMID 25733868]
- GNAI1-GNB5-GNG12 complex: GNB5, GNAI1, GNG12 [CORUM; PMID 25733868]
- GNAI1-GNB2-GNG13 complex: GNB2, GNAI1, GNG13 [CORUM; PMID 25733868]
- GNAI1-GNB3-GNG13 complex: GNB3, GNAI1, GNG13 [CORUM; PMID 25733868]
- GNAI1-GNB4-GNG13 complex: GNAI1, GNB4, GNG13 [CORUM; PMID 25733868]
- GNAI1-GNB5-GNG13 complex: GNB5, GNAI1, GNG13 [CORUM; PMID 25733868]
- SAPCD2-Galphai-LGN complex: GNAI1, GPSM2, SAPCD2 [CORUM; PMID 26766442]
- RGS14 x2, GNAI1 x2 [PDB, hu.MAP3; PDB:2xns, PDB:3qi2, PDB:3onw, PDB:2om2]
- HT_DM_Cluster217: ARHGAP32, GNAO1, GNAI1, GPSM2, GPSM1 [Compleat; PMID 22036573]
- NuMA-LGN-G-alpha-i-1 complex: GNAI1, GPSM2, NUMA1 [CORUM, Compleat; PMID 15537540]